Curated chemical-gene interactions, Comparative Toxicogenomics Database
Organism: Bos taurus

The compound results in increased expression of protein:
- HMOX1 (PMID 16243536)

Compound: baicalein (MeSH C006680)
